phosphoglucose isomerase (Glucose-6-phosphate isomerase, pgi, UniProt P0A6T1)

Organism: Escherichia coli K-12
EC: 5.3.1.9
Copies in the complex: 2

Reactions catalysed:
β-D-Glucose 6-phosphate => Fructose 6-phosphate
β-D-Glucose 6-phosphate <=> β-D-fructofuranose 6-phosphate
β-D-fructofuranose 6-phosphate => β-D-Glucose 6-phosphate
β-D-Glucose 6-phosphate => β-D-Fructose 6-phosphate

Function:
Involved in glucose-6-phosphate isomerase activity. D-glucose 6-phosphate = D-fructose 6- phosphate.